Pathway: D-ribose degradation
Organism: Escherichia coli O45:K1 (strain S88 / ExPEC)

Class: Carbohydrate metabolism

Sub-pathway: D-ribose 5-phosphate from beta-D-ribopyranose
Step 1 of 2: D-ribose pyranase, gene rbsD (ECS88_4170), UniProt B7MGG8, EC 5.4.99.62
  beta-D-ribopyranose = beta-D-ribofuranose [RHEA:25432]
  Location: Cytoplasm
  Evidence for the pathway: by sequence model
